Agmatine biosynthesis in Caldivirga maquilingensis (strain ATCC 700844 / DSM 13496 / JCM 10307 / IC-167)

Class: Amine and polyamine biosynthesis

Sub-pathway: agmatine from L-arginine
Step 1 of 1: Arginine decarboxylase proenzyme, gene Cmaq_0451, UniProt A8MBV3, EC 4.1.1.19
  L-arginine + H(+) = agmatine + CO2 [RHEA:17641]
  Cofactors: pyruvate
  Evidence for the pathway: by sequence model
